enabled by AP2B1 Hsap
Organism: Homo sapiens
Type: Gene Ontology causal activity model
For PAINT annotation.
Gene products: AP2B1

Activities:
1. clathrin-cargo adaptor activity, enabled by AP2B1 [direct assay: PMID 21499258]
   part of: clathrin-dependent endocytosis [PMID 21499258]